Atg9b mouse PMID:28740555
Organism: Mus musculus
Type: Gene Ontology causal activity model
Gene products: Atg9b

Activities in causal order:
1. activity of Atg9b [mutant phenotype: PMID 28740555]
   is causally upstream of or within step 2 (autophagy) [mutant phenotype: PMID 28740555]

2. autophagy
   occurs in: hepatocyte [PMID 28740555]

3. activity of Atg9b [mutant phenotype: PMID 28740555]
   is causally upstream of or within step 4 (autophagosome organization) [mutant phenotype: PMID 28740555]

4. autophagosome organization
   occurs in: hepatocyte [PMID 28740555]

5. activity of Atg9b [mutant phenotype: PMID 28740555]
   is causally upstream of or within step 6 (establishment of protein localization) [mutant phenotype: PMID 28740555]

6. establishment of protein localization
   occurs in: hepatocyte [PMID 28740555]

7. activity of Atg9b [mutant phenotype: PMID 28740555]
   is causally upstream of or within step 8 (chaperone-mediated autophagy) [mutant phenotype: PMID 28740555]

8. chaperone-mediated autophagy
   occurs in: hepatocyte [PMID 28740555]